# Endometrium
Organism: Homo sapiens
Source: UniProt tissue, tissue

Members (17):
AKR7A3, C3orf33, CCDC134, DCAF13, DEFA5, HTRA3, IFNE, KLK6, PAPPA, PPIL2, PRG2, RDH16, SCNN1A, SLC22A16, SMAGP, TPPP3, TRGC1